EIF3E: pathway-derived functional interactions
Reactome functional interaction network. Organism: Homo sapiens.

EIF3E is acted on by [activation, shared input] EIF5.
EIF3E is functionally linked, without direction, to [same complex, shared input] EIF1AX, EIF2S1, EIF2S2, EIF2S3, EIF4A1, EIF4A2, EIF4B, EIF4E, EIF4G1, EIF4H, FAU, PABPC1, RPL13A, RPS10, RPS11, RPS12, RPS13, RPS14, RPS15, RPS15A, RPS16, RPS17, RPS18, RPS19, RPS2, RPS20, RPS21, RPS23, RPS24, RPS25, RPS26, RPS27, RPS27A, RPS28, RPS29, RPS3, RPS3A, RPS4X, RPS4Y1, RPS5, RPS6, RPS7, RPS8, RPS9, RPSA.
EIF3E is functionally linked, without direction, to [same complex] EIF3A, EIF3B, EIF3C, EIF3D, EIF3F, EIF3G, EIF3H, EIF3I, EIF3J, EIF3K, EIF3L, EIF3M.